Target: NKX6-2
Organism: Homo sapiens
Identifier: Q9C056
Protein name: Homeobox protein Nkx-6.2

Regulation collected from pathway and interaction resources:
- CREB1 (Cyclic AMP-responsive element-binding protein 1) induces transcription of NKX6-2 [TFactS; PMID 14973073]
- E2F4 (Transcription factor E2F4) regulates transcription of NKX6-2 [HTRIdb; PMID 17531812]

Intercellular roles and location: intracellular